Candidate Homo sapiens genes, from OCR of the figure and alias matching: EGFR, KRAS, STAT3, AXL, MMP9, CDH2, TGFBR2, MYC, NDUFA13, THBS1, TGFBR1, PCNA, CD44, CTNNB1, CD86, CD96

Caption: Outline of TGF-β signaling pathway regulating HCC initiation and progression. TGF-β affect downstream molecules through canonical (SMADs) and noncanonical (AKT, KRAS, EGFR, STAT3 and PDGF) pathway to regulate several HCC-related processes. Many downstream molecules of TGF-β signaling pathway were reported to involve in the processes including liver fibrogenesis (p38, STAT3),tumor growth (Ki-67, MYC, Artemin and NF-kB) stemness (CD44, CD133, EpCAM and β-catenin), EMT (N-cadherin, AXL and Snail), apoptosis (EGFR, p-AKT) and immune inhibition (CD86, CD96, PD-1 and HLA-DR)
Paper: Modulation of the TGF-β signaling pathway by long noncoding RNA in hepatocellular carcinoma. Mengzhen Han, et al. Biomark Res. 2020;8:70. PMC7709261, F1
Pathway figure: Outline of TGFB signaling pathway regulating HCC initiation and progression
